Hydrogenase-4 component H (hyfH, b2488, UniProt P77423)

Organism: Escherichia coli K-12 MG1655
General function: Involved in electron carrier activity
Specific function: Probable electron transfer protein for hydrogenase 4

Metabolites:
Carbon dioxide; Formic acid; Hydrogen (gas); Hydrogen ion

Gene Ontology:
Function: binding; electron carrier activity; iron-sulfur cluster binding; metal cluster binding

References:
PMID 9278503, PMID 16738553, PMID 9205837